Pathway figure: Efferocytosis in health and disease
Paper: Efferocytosis in health and disease. Amanda C. Doran, et al. Nat Rev Immunol. ;20(4):254-267. PMC7667664, F2
Automatic matches of the figure's words to Homo sapiens gene names (unchecked): TNF, CD47, MERTK, GAS6, LRP1, ADAM17, RHOA, EPO, ADAM9, PPARG, CD36
Automatic matches of the figure's words to Mus musculus gene names (unchecked): Tnf, Cd47, Mertk, Gas6, Lrp1, Adam17, Rhoa, Epo, Adam9, Pparg, Cd36

Caption: A variety of impairments contribute to defective macrophage efferocytosis and the development and/or progression of disease. a | In the autoimmune disease glomerulonephritis, efferocytosis is impaired due to loss of the efferocytosis bridging molecule milk fat globule-EGF factor 8 (MFG-E8). The development of autoantibodies and lupus-like autoimmune disease in mice is associated with impaired efferocytosis due to reduced levels of the efferocytosis receptor MER proto-oncogene tyrosine kinase (MERTK) or to impaired transcription of the efferocytosis bridging molecule C1q by peroxisome proliferator-activated receptor-δ (PPARδ). b | In atherosclerosis, proteolytic cleavage of the efferocytosis receptors MERTK and low-density lipoprotein receptor-related protein 1 (LRP1) compromises the ability of plaque macrophages to clear dead cells in atherosclerotic lesions, which contributes to plaque necrosis and impaired resolution. The MERTK cleavage product, soluble MER, may be able to compete for the bridging molecule growth arrest-specific protein 6 (GAS6), sequestering it from intact MERTK receptors. Cell-surface LRP1 levels are also decreased by epsin-mediated internalization of the receptor. A particular lipid that accumulates in atherosclerotic lesions called arachidonic acid-derived 12(S)-hydroxyeicosatetraenoic acid (12(S)-HETE) suppresses apoptotic cell internalization by activating RHOA. Finally, apoptotic cells within atherosclerotic plaques upregulate the ‘don’t-eat-me’ signal CD47, impairing their ability to be recognized by phagocytes. Several mechanisms have been proposed, including induction of CD47 expression by a tumour necrosis factor (TNF)−TNF receptor 1 (TNFR1)−nuclear factor-κB1 (NF-κB1) pathway and loss of a CD47-suppressing microRNA, miR-143–5p. c | Similarly to atherosclerosis, both MERTK cleavage in cardiac macrophages and inappropriately high levels of CD47 on apoptotic cardiomyocytes contribute to an impaired resolution response after experimental myocardial infarction. d | In obesity and diabetes, MERTK cleavage also plays an important role in the impaired ability of diabetic macrophages to clear apoptotic cells, although in contrast to the situation in atherosclerosis, cleavage is driven by disintegrin and metalloproteinase domain-containing protein 9 (ADAM9) owing to downregulation of miR-126. Diabetic macrophages also have a downregulation of a proefferocytic pathway involving erythropoietin (EPO)–EPO receptor signalling. Under normal conditions, EPO receptor signalling increases PPARγ expression, leading to enhanced PPARγ-mediated transcription of a number of efferocytosis receptors and bridging molecules. In diabetic mice, however, there is a reduction in levels of both EPO and the EPO receptor that interrupts this pathway and impairs efferocytosis efficiency. MIAT, myocardial infarction-associated transcript; oxLDL, oxidized low-density lipoprotein; SPM, specialized proresolving mediator; Ub, ubiquitin.
